Reaction catalysed:
- [(1->4)-alpha-D-glucosyl](n) + UDP-alpha-D-glucose = [(1->4)-alpha-D-glucosyl](n+1) + UDP + H(+)
Rhea reactions: [(1->4)-alpha-D-glucosyl](n) + UDP-alpha-D-glucose = [(1->4)-alpha-D-glucosyl](n+1) + UDP + H(+) (RHEA:18549)
Pathways recorded on its proteins:
- Glycan biosynthesis; glycogen biosynthesis (19)

Swiss-Prot proteins (20 in 16 organisms):
- Bos taurus (Bovine): GYS1 (A7MB78)
- Caenorhabditis elegans: gsy-1 (Q9U2D9)
- Cryptococcus neoformans (strain H99 / ATCC 208821 / CBS 10515 / FGSC 9487) (Cryptococcus neoformans var. grubii serotype A): GSY1 (J9VTK7)
- Dictyostelium discoideum (Social amoeba): glcS (Q55GH4)
- Drosophila melanogaster (Fruit fly): Glys (Q9VFC8)
- Homo sapiens (Human): GYS1 (P13807), GYS2 (P54840)
- Macaca mulatta (Rhesus macaque): GYS1 (Q8MJ26)
- Mus musculus (Mouse): Gys1 (Q9Z1E4), Gys2 (Q8VCB3)
- Mycobacterium tuberculosis (strain ATCC 25618 / H37Rv): Rv3032 (P9WMY9)
- Mycobacterium tuberculosis (strain CDC 1551 / Oshkosh): MT3116 (P9WMY8)
- Neurospora crassa (strain ATCC 24698 / 74-OR23-1A / CBS 708.71 / DSM 1257 / FGSC 987): gsy-1 (O93869)
- Oryctolagus cuniculus (Rabbit): GYS1 (P13834)
- Pongo abelii (Sumatran orangutan) (Pongo pygmaeus abelii): GYS1 (Q5R9H0)
- Rattus norvegicus (Rat): Gys1 (A2RRU1), Gys2 (P17625)
- Saccharomyces cerevisiae (strain ATCC 204508 / S288c) (Baker's yeast): GSY1 (P23337), GSY2 (P27472)
- Trichomonas vaginalis (strain ATCC PRA-98 / G3): TVAG_258220 (A2E926)

This is EC 2.4.1.11, glycogen(starch) synthase.
Other names: UDP-glucose--glycogen glucosyltransferase
Class: Transferases (EC 2.-.-.-) > Glycosyltransferases (EC 2.4.-.-) > Hexosyltransferases (EC 2.4.1.-)
Comments:
- The description (official name) varies according to the source of the enzyme and the nature of its synthetic product.
- Glycogen synthase from animal tissues is a complex of a catalytic subunit and the protein glycogenin.
- The enzyme requires glucosylated glycogenin as a primer; this is the reaction product of EC 2.4.1.186.
- A similar enzyme utilizes ADP-glucose (cf. EC 2.4.1.21).
